UBE2M (ubiquitin-conjugating enzyme E2M)
Signalling relations curated in SPIKE. Organism: Homo sapiens.

- Upstream: RBX1 activates (+) the regulation of CUL2 by UBE2M by transcription regulation, acting on UBE2M [Chew 2007, PMID 17439941]
- Downstream: UBE2M activates (+) CUL2 by neddylation [Chew 2007, PMID 17439941]
- Downstream: UBE2M activates (+) CUL1 by neddylation [Read 2000, PMID 10713156]
- Downstream: UBE2M activates (+) SCF-beta-TrCP by neddylation, acting on CUL1 [Read 2000, PMID 10713156]
- Interacts with: PROKR1 (IP) [PMID 17353931]; NPRL2 (Y2H) [PMID 17145710, 17353931]; TRAF6 (Y2H) [PMID 17145710, 17353931]; PRKAR1A (Y2H) [PMID 17145710, 17353931]; IKBKE (Y2H) [PMID 17145710, 17353931]; CAV1 (Y2H) [PMID 17145710]; MCC (Y2H) [PMID 17145710]; VHL (Y2H) [PMID 17145710]; RBX1 (Y2H) [PMID 19549727]; CDK2 (Y2H) [PMID 17145710, 17353931]; UBA3 (Y2H) [PMID 15694336, 17145710, 17353931]; CUL1 [PMID 17914462]; RNF167 (Y2H) [PMID 17145710, 17353931]; CAV2 (IP) [PMID 17353931]; NEDD8 (Y2H) [PMID 17145710]; NAE1 (Y2H) [PMID 17145710, 17353931]